(R)-pantothenate biosynthesis in Streptomyces griseus subsp. griseus (strain JCM 4626 / CBS 651.72 / NBRC 13350 / KCC S-0626 / ISP 5235)

Class: Cofactor biosynthesis

Sub-pathway: beta-alanine from L-aspartate
Step 1 of 1: Aspartate 1-decarboxylase, gene panD (SGR_775), UniProt B1VSQ0, EC 4.1.1.11
  L-aspartate + H(+) = beta-alanine + CO2 [RHEA:19497]
  Cofactors: pyruvate
  Location: Cytoplasm
  Function: Catalyzes the pyruvoyl-dependent decarboxylation of aspartate to produce beta-alanine.
  Evidence for the pathway: by sequence model
